Pathway figure: Mitogen-activated protein kinase (MAPK) pathway and phosphoinositide 3 kinase (PI3K) pathway with downstream effectors
Paper: Beyond RAS and BRAF: a target rich disease that is ripe for picking. Tyler Friedrich, et al. J Gastrointest Oncol. 2016 Oct;7(5):705-712. PMC5056247, F1
Candidate Homo sapiens genes, from OCR of the figure and alias matching: GRB2, PTEN, PDK1, TSC2, TSC1, BAD, MDM2, RHEB, ELK1
